ModelSEED model template for microbial. Each reaction is followed by the functional roles that bring it into a model.

Phosphate + D-fructose-6-phosphate => H2O + Acetylphosphate + D-Erythrose4-phosphate (rxn00548; conditional)
  requires: Fructose-6-phosphate phosphoketolase (EC 4.1.2.22)
Sedoheptulose 1,7-bisphosphate <=> Glycerone-phosphate + D-Erythrose4-phosphate (rxn01334; conditional)
  requires: Fructose-bisphosphate aldolase class II (EC 4.1.2.13) OR Fructose-bisphosphate aldolase class I (EC 4.1.2.13)
D-fructose-6-phosphate + Glyceraldehyde3-phosphate <=> D-Xylulose5-phosphate + D-Erythrose4-phosphate (rxn00785; conditional)
  requires: Transketolase (EC 2.2.1.1) OR Transketolase, C-terminal section (EC 2.2.1.1) OR Transketolase, N-terminal section (EC 2.2.1.1)
Phosphate + D-Xylulose5-phosphate => H2O + Glyceraldehyde3-phosphate + Acetylphosphate (rxn01187; conditional)
  requires: Xylulose-5-phosphate phosphoketolase (EC 4.1.2.9) OR phosphoketolase (EC 4.1.2.9)
Glyceraldehyde3-phosphate + Sedoheptulose7-phosphate <=> ribose-5-phosphate + D-Xylulose5-phosphate (rxn01200; conditional)
  requires: Transketolase (EC 2.2.1.1) OR Transketolase, C-terminal section (EC 2.2.1.1) OR Transketolase, N-terminal section (EC 2.2.1.1)
ribose-5-phosphate <=> D-Ribulose5-phosphate (rxn00777; conditional)
  requires: Ribose 5-phosphate isomerase A (EC 5.3.1.6) OR Ribose 5-phosphate isomerase B (EC 5.3.1.6) OR ribose-5-phosphate isomerase (EC 5.3.1.6)
ATP + D-Ribulose5-phosphate <=> ADP + H+ + D-Ribulose 1,5-bisphosphate (rxn01111; conditional)
  requires: Phosphoribulokinase (EC 2.7.1.19)
H2O + CO2 + D-Ribulose 1,5-bisphosphate <=> 2 H+ + 2 3-Phosphoglycerate (rxn00018; conditional)
  requires: Ribulose bisphosphate carboxylase (EC 4.1.1.39) OR Ribulose bisphosphate carboxylase large chain (EC 4.1.1.39) OR Ribulose bisphosphate carboxylase small chain (EC 4.1.1.39)
ATP + Volemulose <=> ADP + H+ + Sedoheptulose7-phosphate (rxn01344; conditional)
Glyceraldehyde3-phosphate + Sedoheptulose7-phosphate <=> D-Xylulose5-phosphate + alpha-D-Ribose 5-phosphate (rxn15228; gapfilling)
alpha-D-Ribose 5-phosphate <=> D-Ribulose5-phosphate (rxn15114; gapfilling)
H2O + Sedoheptulose 1,7-bisphosphate => Phosphate + Sedoheptulose7-phosphate (rxn01345; conditional)
  requires: Sedoheptulose-1,7-bisphosphatase (EC 3.1.3.37)
ATP + beta-D-Sedoheptulose => ADP + H+ + Sedoheptulose7-phosphate (rxn15272; gapfilling)
Phosphate + beta-D-Fructose 6-phosphate => H2O + Acetylphosphate + D-Erythrose4-phosphate (rxn15060; gapfilling)

The pathway above is Carbon fixation in photosynthetic organisms.